MNXR106629: L-methionine carboxy-lyase (3-methylthiopropanamine-forming)

Reaction: CO2 + 3-(methylsulfanyl)propanamine = H(+) + L-methionine
Mass and charge balanced.
EC numbers: 4.1.1.57 (methionine decarboxylase)

The same reaction in each source database:
- KEGG R00656 (L-methionine carboxy-lyase (3-methylthiopropanamine-forming)): L-Methionine <=> 3-Methylthiopropanamine + CO2
- MetaCyc METHIONINE-DECARBOXYLASE-RXN: L-methionine + H+ => 3-(methylsulfanyl)propanamine + CO2
- Rhea 17757: L-methionine + H(+) = 3-(methylsulfanyl)propanamine + CO2
- ModelSEED rxn00458 (L-methionine carboxy-lyase (3-methylthiopropanamine-forming); L-Methionine carboxy-lyase; L-methionine carboxy-lyase; L-methionine decarboxylase; R00656; methionine decarboxylase): L-Methionine + H+ = CO2 + 3-Methylthiopropanamine
